Post‐translational modifications drive secondary metabolite biosynthesis in  Aspergillus : a review
Post‐translational modifications drive secondary metabolite biosynthesis in  Aspergillus : a review. Kunlong Yang, et al. Environ Microbiol. 2022 Jul;24(7):2857-2881. PMC9545273, F5

Chromosomal position of A. flavus biosynthetic gene clusters (BGCs) and their known or predicted products. The PTMs that exist in a BGC pathway – where known – are indicated on the chromosome where red dot = succinylation, green dot = acetylation, blue dot = phosphorylation (Ren et al., ; Ren et al., ; Yang et al., ). Chromosomal position of BGCs was plotted with TBtools (Chen et al., ). The chromosomal position of the BGCs was visualized by referring to the newly released A. flavus genome (Drott et al., ). The characterized SM BGCs including: asparasone A (Cary et al., ), aspergillic acid (Lebar et al., ), aflavarin (Cary et al., ), aflatoxin (AF) (Cary et al., ), cyclopiazonic acid (Chang et al., ), ditryptophenaline (Saruwatari et al., ), kojic acid (Terabayashi et al., ), ustiloxin B (Umemura et al., ) BGCs, aflatrem BGCs (split into two clusters) (Nicholson et al., ), imizoquin (Khalid et al., ), leporin B (Cary et al., ), aspergillicins (Greco et al., ), and two piperazine BGCs (lnA and lnB) (Forseth et al., ) and the other predicted BGCs reported by Drott et al. () are indicated on the A. flavus chromosomes.
